PAU22 (SGD:S000006203)
GO-CAM causal activity model. Organism: Saccharomyces cerevisiae S288C.

Annotated activities:
- PAU22 has no recorded biological process [no data found: GO_REF:0000015]
- PAU22 has no recorded molecular function [no data found: GO_REF:0000015]
Other statements:
- PAU22 (located in fungal-type vacuole) [high throughput direct assay: PMID 26928762]